Pathway figure: Growth Hormone Releasing Hormone Antagonists (GHRHAnt) Support Endothelial Barrier Function
Paper: Growth Hormone Releasing Hormone in Endothelial Barrier Function. Nektarios Barabutis. Trends Endocrinol Metab. ;32(6):338-340. PMC8102361, F1

Caption: GHRHAnt activate the unfolded protein response (UPR), which in turn induces P53. That tumor suppressor possesses anti-inflammatory and antioxidative activities in the lungs, suppresses generation of reactive oxygen species (ROS), and enhances endothelial barrier integrity via Rac1-mediated cofilin deactivation and the suppression of filamentous actin (F-actin). The latter event is mediated through the blocking of the Ras homolog family member A (RhoA)/myosin light chain 2 (MLC2) pathway. Thus, GHRHAnt oppose the endothelial barrier dysfunction (EBD) due to lung hyperpermeability. This feature is the hallmark of acute respiratory distress syndrome (ARDS).
